A scenario is the conversion of a defined substrate into a defined product. Each reaction list is pooled over the scenarios named above it and their alternative paths, so a single conversion may use only some of its reactions.

Scenario: Ammonia to Glutamine
  NAD + 2 L-Glutamate <=> NADH + 2-Oxoglutarate + L-Glutamine + H+ (EC 1.4.1.14)
  NADP + 2 L-Glutamate <=> NADPH + 2-Oxoglutarate + L-Glutamine + H+ (EC 1.4.1.13)
  ATP + NH3 + L-Glutamate <=> ADP + Phosphate + L-Glutamine + H+ (EC 6.3.1.2)

The SEED subsystem above is Ammonia assimilation.